Eppin (MGI:MGI:1922776)
GO-CAM causal activity model. Organism: Mus musculus.

Annotated activities:
- Eppin has no recorded molecular function [no data found: GO_REF:0000015]
Other statements:
- Eppin (located in acrosomal vesicle) [direct assay: PMID 12909348]
- Eppin (located in cytoplasm) [direct assay: PMID 12909348]